# IscR regulon

Organism: Silicibacter TM1040
Source: RegPrecise 3
Regulator type: Transcription factor
Regulation mode: repressor (activator)
Size: 26 genes in 7 operons
Method: comparative genomics reconstruction; positions are relative to the first gene's start codon

Regulated operons:
- TM1040_2633. Site: TCCGACAAAAATACTAGGG at -116 (score 4.5). Genes: TM1040_2633: hypothetical protein.
- hmuR-Mlr1156-exbB-exbD1-exbD2-tonB. Site: CTTGACAGATTTAATAAAT at -143 (score 3.9). Genes: hmuR (TM1040_0347): TonB-dependent hemin , ferrichrome receptor; Mlr1156 (TM1040_0348): Mlr1156 protein; exbB (TM1040_0349): Ferric siderophore transport system, biopolymer transport protein ExbB; exbD1 (TM1040_0350): Ferric siderophore transport system, periplasmic binding protein ExbD; exbD2 (TM1040_0351): Ferric siderophore transport system, periplasmic binding protein ExbD; tonB (TM1040_0352): Ferric siderophore transport system, periplasmic binding protein TonB.
- fbpB. Site: TCCGACAAAAATGCTTGAA at -50 (score 3.7). Genes: fbpB (TM1040_0122): Ferric iron ABC transporter, permease protein.
- bfd-bfr-COG3488-COG3489-COG3490. Sites: CCTGATCAAAACAGTCCGA at -103 (score 4.1); GCTTATTCTTTTACTCGGA at -71 (score 4.2). Genes: bfd (TM1040_2200): Bacterioferritin-associated ferredoxin; bfr (TM1040_2201): Bacterioferritin (cytochrome b1); COG3488 (TM1040_2202): Probable thiol oxidoreductase with 2 cytochrome c heme-binding sites; COG3489 (TM1040_2203): Predicted periplasmic lipoprotein; COG3490 (TM1040_2204): Uncharacterised conserved protein UCP028101.
- hemP-irpA. Site: TCTGACCAAATAAATCAGG at -258 (score 4.7). Genes: hemP (TM1040_2198): Hemin uptake protein HemP; irpA (TM1040_2199): Iron-regulated protein A precursor.
- iscR-iscS-sufB-RSP_0439-Jann_2362-sufC-sufD-RSP_0433-TM1040_1248-sufS. Site: CTTGACGAATTTTATCCGG at -137 (score 3.9). Genes: iscR (TM1040_1240): Iron-sulfur cluster regulator IscR, Rrf2 family; iscS (TM1040_1241): Cysteine desulfurase (EC 2.8.1.7); sufB (TM1040_1242): Iron-sulfur cluster assembly protein SufB; RSP_0439 (TM1040_1243): protein of unknown function DUF74; Jann_2362 (TM1040_1244): SAM-dependent methyltransferases; sufC (TM1040_1245): Iron-sulfur cluster assembly ATPase protein SufC; sufD (TM1040_1246): Iron-sulfur cluster assembly protein SufD; RSP_0433 (TM1040_1247): hypothetical protein; TM1040_1248: hypothetical protein; sufS (TM1040_1249): Cysteine desulfurase (EC 2.8.1.7), SufS subfamily.
- fbpA. Site: TCTGACTGAATTTATCGGA at -126 (score 5). Genes: fbpA (TM1040_0124): Ferric iron ABC transporter, iron-binding protein.

Biological process: Iron-sulfur cluster biogenesis; Iron homeostasis
Effector: Iron-sulfur cluster redox state; Iron ion, (Fe2+)
Regulator family: Rrf2
Regulator locus tag: TM1040_1240
Regulog: IscR - Rhodobacterales
